Organism: Vibrio atlanticus (strain LGP32) (Vibrio splendidus (strain Mel32))

Sub-pathway: CDP-diacylglycerol from sn-glycerol 3-phosphate
Step 1 of 3: Glycerol-3-phosphate acyltransferase, gene plsB (VS_3009), UniProt B7VM97, EC 2.3.1.15
  sn-glycerol 3-phosphate + an acyl-CoA = a 1-acyl-sn-glycero-3-phosphate + CoA [RHEA:15325]
  Location: Cell inner membrane; Peripheral membrane protein; Cytoplasmic side
  Evidence for the pathway: by sequence model

Pathway: CDP-diacylglycerol biosynthesis (phospholipid metabolism) in Vibrio atlanticus (strain LGP32) (Vibrio splendidus (strain Mel32)).
